Caption: The biosynthetic pathway was proposed for phytoalexin formation in elicitor-treated S. aucuparia cell cultures []. Solid arrows, established reactions; broken arrows, postulated reactions. BIS, biphenyl synthase; OMT, O-methyltransferase; B4H, biphenyl 4-hydroxylase.
Paper: Expression of Biphenyl Synthase Genes and Formation of Phytoalexin Compounds in Three Fire Blight-Infected Pyrus communis Cultivars. Cornelia Chizzali, et al. PLoS One. 2016;11(7):e0158713. PMC4943715, Fig 1
Pathway figure: Expression of Biphenyl Synthase Genes and Formation of Phytoalexin Compounds in Three Fire Blight-Infected Pyrus communis Cultivars
